profenamine
Gallus gallus, Comparative Toxicogenomics Database, MeSH C084820

Profenamine results in decreased activity of protein:
- BCHE (PMID 26838044)
